Relations of Homo sapiens ZNF598 in Comparative Toxicogenomics Database, through Pathway Commons
Pathway Commons computed the links between genes from records about chemicals. Many just mean that two genes share a chemical or a treatment in the cited papers.

ZNF598 has its state changed by AQP7 [PMID 11972053, 32406909]; AQP9 [PMID 11972053, 19341753, 32406909]; AS3MT [PMID 28537708, 32406909]; CTSL [PMID 23968587, 32406909]; GSTO1 [PMID 16930657, 32406909]; OGA; PNP [PMID 12928150, 19248796, 32406909]; SLCO1B1 [PMID 16479312, 32406909].
ZNF598 is affected by 17beta-estradiol [PMID 31614463]; Arsenic [PMID 25304211]; Delta(9)-tetrahydrocannabinol [PMID 29691375]; aristolochic acid A [PMID 33212167]; arsenite(3-) [PMID 32406909]; butan-1-ol [PMID 29432896]; caffeine [PMID 35688186]; cyclosporin A [PMID 25562108]; doxorubicin [PMID 29803840]; enzyme inhibitor [PMID 23301498]; ivermectin [PMID 32959892]; ozone [PMID 35430440]; paracetamol [PMID 29067470]; ribonucleotide; sodium arsenite [PMID 30528433]; sunitinib [PMID 31533062]; temozolomide [PMID 31758290].
ZNF598 is in a complex with G3BP1.